Relations of Homo sapiens PNPLA1 in HumanCyc, through Pathway Commons
These relations were computed from reaction records, so a cited paper may support only one of the underlying steps.

PNPLA1 catalyses a step that follows the step catalysed by CERS3 [PMID 22038835, 28248318].
PNPLA1 catalyses a step that precedes the step catalysed by ALOX12B [PMID 9618483, 28248318].
PNPLA1 controls consumption of N-(omega-hydroxytriacontanoyl)sphingosine [PMID 28248318].
PNPLA1 controls production of N-(30-(9Z,12Z-octadecadienoyloxy)-tricontanoyl)-sphing-4-enine [PMID 28248318].